# The DUF502 or Cog2928 (DUF502) Family (TC 9.B.150)

Transporter Classification Database family. Class 9: Incompletely Characterized Transport Systems; subclass 9.B: Putative transport proteins. 4 transport systems.

9.B.150.1.1  DUF502 protein, (adjacent to genes coding for an ABC amino acid uptake transport system)
  Example: PA5151 of Pseudomonas aeruginosa (Q9HU33) [Proteobacteria]
  Protein: PA5151 (Q9HU33) - Putative uncharacterized protein - Pseudomonas aeruginosa (strain ATCC 15692 / PAO1 / 1C / PRS 101 / LMG 12228) - 4 TMS

9.B.150.1.2  "Transporter"
  Example: Thermus thermophilus (Q72IY6) [Thermus]
  Protein: Q72IY6 - Transporter - Thermus thermophilus (strain HB27 / ATCC BAA-163 / DSM 7039) - 2 TMS

9.B.150.1.3  Hypothetical protein
  Example: HP of Prochlorococcus marinus (A2BTW4) [Cyanobacteria]
  Protein: A2BTW4 - Uncharacterized conserved protein - Prochlorococcus marinus (strain MIT 9515) - 2 TMS

9.B.150.1.4  Uncharacterized protein of 232 aas and 2 TMSs
  Example: UP of Bdellovibrio bacteriovorus
  Protein: Q6MK65 - Uncharacterized protein - Bdellovibrio bacteriovorus (strain ATCC 15356 / DSM 50701 / NCIB 9529 / HD100) - 3 TMS